SIMPSON-GOLABI-BEHMEL SYNDROME, TYPE 1
Organism: Homo sapiens
Source: DisGeNet, disease

Members (3):
1. GPC3, GPC4, RETSAT